Zn2+-dependent signaling in neuronal cell death
Redox Regulation of Intracellular Zinc: Molecular Signaling in the Life and Death of Neurons. Mandar A. Aras, et al. Antioxid Redox Signal. 2011 Oct 15;15(8):2249-2263. PMC3166180, F3

Zn2+-dependent signaling in neuronal cell death. Central to Zn2+-dependent neuronal cell death are roles for mitochondria and oxidative stress. Free Zn2+ can be taken up by mitochondria leading to changes in mitochondrial potential (ΔΨm), release of ROS and pro-apoptotic proteins, and induction of mitochondrial swelling (). These effects on mitochondria could also be produced after oxidant-induced liberation of intracellular Zn2+ (). Several downstream neuronal cell death signaling pathways have been shown to be Zn2+-dependent. Oxidant- or microglia-induced Zn2+ liberation triggers 12-lipoxygenase (12-LOX) activity, resulting in p38-dependent enhancement of K+ efflux through newly inserted Kv2.1 channels. Alternatively, Zn2+-coordinated activation of 12-LOX and protein kinase C (PKC) and inhibition of MAP kinase phosphatase can trigger a necrotic cell death pathway involving extracellular signal-regulated kinase (ERK) phosphorylation, NADPH-oxidase activation, and poly-ADP-ribose polymerase (PARP-1) cleavage. In addition, Zn2+ has also been shown to be critical for p75-NTR-mediated apoptosis and has recently shown to inhibit K+/Cl− co-transporter 2 (KCC2) after oxygen-glucose deprivation (OGD). (To see this illustration in color the reader is referred to the web version of this article at www.liebertonline.com/ars).

Possible Homo sapiens genes, matched automatically to the figure's text: SKP1, PARP1, PARP2
